Tg: innate immunity interactions
Curated in InnateDB. Organism: Mus musculus.

- Stat4 interacts with Tg (transcriptional regulation; Tg dna). chromatin immunoprecipitation array, CD4-positive helper T cell, PMID 19710469